OptFlux repository model iOD907: Spontaneous and Tropane, piperidine and pyridine alkaloid biosynthesis
Organism: Kluyveromyces lactis NRRL Y-1140
1 reaction.

1. R02317 C3 ((S)-2,3,4,5-Tetrahydropyridine-2-carboxylate+H2O<=>L-2-Aminoadipate6-semialdehyde) (00087), EC 1.4.1.18
   C00001 H2O + C00450 (S)-2,3,4,5-Tetrahydropyridine-2-carboxylate <=> C04076_L-2-Aminoadipate 6-semialdehyde_C6H11NO3  (cytoplasmic)